MNXR196440: reaction in the MetaNetX namespace

Reaction: (1R,6R)-1,2,5,5a,6,7-hexahydrophenazine-1,6-dicarboxylate + O2 = CO2 + (1R,10aS)-1,4,10,10a-tetrahydrophenazine-1-carboxylate + H2O2
Mass and charge balanced.

The same reaction in each source database:
- ModelSEED rxn44976: O2 + H+ + (1R,6R)-1,2,5,5a,6,7-hexahydrophenazine-1,6-dicarboxylate = CO2 + H2O2 + (1R,10aS)-1,4,10,10a-tetrahydrophenazine-1-carboxylate
